Curated chemical-gene interactions, Comparative Toxicogenomics Database (part 1 of 2)
Organism: Rattus norvegicus

The compound results in increased expression of mRNA:
- Bcl2, Birc5, Brca1, Ccnb2, Cdk1, Cdkn2a, E2f1, Egr1, Mdm2, Mir106b, Mir130b, Mir132, Mir146b, Mir155, Mir17, Mir181a-1, Mir181b2, Mir182, Mir185, Mir18a, Mir200a, Mir200b, Mir200c, Mir205, Mir20a, Mir21, Mir214, Mir221, Mir293, Mir31, Mir34a, Mir382, Mir429, Mir93, Mir96, Mirlet7b, Mirlet7c-1, Mirlet7i, Pmaip1, Prc1, Pttg1, Sfn (PMID 19167416)
- Acsl3, Aen, Akr7a3, Aldh1a1, ALDH1A4, Atp6v1d, Bax, Btg2, C7, Cblc, Ccng1, Cd276, Cdkn1a, Cryab, Cyp2c13, Cyp4f5, Ddah1, Epcam, Ephx1, Fas, Gria3, Gstm1, Il2ra, Mgmt, Pbsn, Phlda3, Rhobtb2, Serpina7, Sulf2, Zmat3 (PMID 17070881)
- Aqp5, Cacna2d1, Cd44, Cdh22, Cdh3, Cldn4, Cldn7, Cx3cl1, Ddr1, Des, Ggt1, Gja1, Gpc3, Krt19, Muc1, Pecam1, Prom1, Ptprc, Ros1, Sctr, Smo (PMID 17187413)
- Aldh1a3, Ccnb1, Ccnd1, Cdca3, Cdkn2c, Kif11, Nek6, Nusap1, Rgs2, Rhob, Rprm, Sox4, Stmn1, Top2a, Tp53inp1, Tubb4b, Tubb5, Ube2c, Wee1 (PMID 22584684)
- Cdkn2b, Cdkn3, Gjb2, Igf2, Mir22, Nqo1, Sncg, Socs1, Tff3 (PMID 22213190)
- Acot9, Cdh13, Ica1, Tes, Tmem184c (PMID 21784091)
- Ccn2, Fn1, Tgfb1 (PMID 15940639)
- Gstp1, Slc40a1, Tfrc (PMID 21785164)
- Mmp2, Mmp9, Timp1 (PMID 18678246)
- Abcc1, Abcc3 (PMID 12801967)
- Afp, Pkm (PMID 17538966)
- Cxcl12, Cxcr4 (PMID 15579440)
- Osm, Osmr (PMID 15743783)
- ABCB1 (PMID 17669244)
- Abcb1a (PMID 11170838)
- Abcb1b (PMID 11020383)
- Abcg2 (PMID 12819005)
- Cyp1a1 (PMID 11888708)
- Cyp3a23-3a1 (PMID 12504080)
- Dlk1 (PMID 15567716)
- Matn2 (PMID 17513098)
- Nr1i2 (PMID 16381673)
- Por (PMID 15089088)
- Ptn (PMID 12057922)

The compound results in increased expression of protein:
- Ccl7, Il12b, Il1b, Il5, Lep, Vcam1, Vegfa (PMID 25051504)
- Casp3, Casp9, Nos2, Ptgs2, Rela (PMID 26364502)
- Afp, Erbb2, Hras, Myc (PMID 11350689)
- Alb, Gja1, Kit, Krt19 (PMID 15133858)
- Abcg2, Dlk1, Pkm (PMID 17538966)
- Aldh1a1, Cd44, Krt14 (PMID 33211169)
- Cyp1a1, Cyp2b1, Cyp3a2 (PMID 10445401)
- Cdkn1a, Tp53 (PMID 10708481)
- Cmas, St3gal5 (PMID 6331524)
- Mdm2, Sirt1 (PMID 19167416)
- Mki67, Mt1a (PMID 15565650)
- Abcb1b (PMID 22084566)
- Cadm1 (PMID 17326163)
- Ccn2 (PMID 15940639)
- Cxcl12 (PMID 15579440)
- Cyp1a2 (PMID 28245158)
- Cyp2e1 (PMID 15916741)
- Cyp3a23-3a1 (PMID 12504080)
- Gstp1 (PMID 21785164)
- H2ax (PMID 26338220)
- Matn2 (PMID 17513098)
- Pcna (PMID 16352317)
- Psmd10 (PMID 16448463)
- Sst (PMID 16534498)
- Thy1 (PMID 17576600)
- Tnf (PMID 23665045)

The compound results in decreased expression of mRNA:
- Acmsd, Apoa2, Apoa4, Apoc3, Cpq, Fhit, Hsd17b6, Nupr1, Or2at1, Slc16a10, Spink1, Sugct, Sult2a1 (PMID 17070881)
- Ccng1, Esr1, Lig4, Mir125b1, Mir181c, Mir202, Mir204, Mir410, Mir490, Mir99a, Rprm (PMID 19167416)
- Crebbp, Egfr, Kdm6a, Mat1a, Mgmt, Mthfr, Prox1, Smad4, Tp73, Vegfa (PMID 22213190)
- Anapc11, C6, Cck, Hmox1, Mir203, Nampt, Pkd1, Ripk1, Steap3 (PMID 22584684)
- C4bpa, Pck1, Tf (PMID 16510358)
- Asgr1 (PMID 17187413)
- Gjb1 (PMID 2559087)
- Hamp (PMID 21785164)
- Tsc22d1 (PMID 15089088)

The compound results in decreased expression of protein:
- Ccna2, Ccnb1, E2f1, E2f3, E2f4 (PMID 15158336)
- Pten, Tp53, Zeb1, Zeb2 (PMID 19167416)
- Cyp1a2, Cyp2b1, Cyp2b2 (PMID 15916741)
- Cat, Gsr (PMID 23665045)
- Cebpb, Fth1 (PMID 21785164)
- Cebpa (PMID 20188851)
- Il6 (PMID 25051504)

The compound results in increased activity of protein:
- Casp3, Casp7, Casp9, Xdh (PMID 23665045)
- Cdk4 (PMID 15158336)

The compound results in decreased activity of protein:
- Cat, Gsr (PMID 26364502)
- Ccne1 (PMID 10708481)
- Cdk2 (PMID 15158336)
- Dhodh (PMID 6331524)

The compound affects the expression of protein:
- Ccl2, Cxcl1, Cxcl10, Cxcl2, Il10 (PMID 25051504)

The compound results in increased expression of:
- Mir17, Mir18a, Mir20a, Mir31, Mir93 (PMID 20188851)

The compound affects the expression of mRNA:
- Ccl2, Il1b (PMID 25051504)
- Flt3 (PMID 18031378)

The compound analog results in decreased expression of protein:
- Cyp1a2, Cyp2b1, Cyp2b2 (PMID 15916741)

The compound results in increased methylation of promoter:
- Cdkn2a, Rassf1 (PMID 20188851)

The compound analog results in increased expression of protein:
- Cyp1a1, Cyp2e1 (PMID 15916741)

The compound results in increased methylation of gene:
- Cdkn2a (PMID 18204080)

The compound results in decreased localization of protein:
- Egf (PMID 10900465)

The compound affects the acetylation of exon:
- Mat1a (PMID 22213190)

The compound affects the acetylation of promoter:
- Mat1a (PMID 22213190)

The compound affects the methylation of exon:
- Mat1a (PMID 22213190)

The compound affects the methylation of promoter:
- Mat1a (PMID 22213190)

The compound results in decreased methylation of promoter:
- Mthfr (PMID 22213190)

The compound results in increased mutagenesis of gene:
- Myc (PMID 20188851)

The compound results in increased degradation of protein:
- Nfkbib (PMID 11020383)

The compound results in increased mutagenesis of:
- Piga (PMID 22923490)

The compound affects the phosphorylation of protein:
- Rb1 (PMID 16448463)

Interactions in context:
- lipopolysaccharide, E coli O55-B5 inhibits the reaction [the compound results in increased expression of ABCB1A mRNA] (PMID 11170838)
- [the compound results in increased abundance of Reactive Oxygen Species] which results in increased expression of ABCB1B mRNA (PMID 11020383)
- lipopolysaccharide, E coli O55-B5 inhibits the reaction [the compound results in increased expression of ABCB1B mRNA] (PMID 11170838)
- RELA protein affects the reaction [the compound results in increased expression of ABCB1B mRNA] (PMID 11020383)
- [Diethylnitrosamine co-treated with the compound] results in increased expression of ACAA2 mRNA (PMID 14656948)
- [the compound co-treated with Carbon Tetrachloride] affects the expression of AFP protein (PMID 11813887)
- [the compound co-treated with Choline deficiency] results in increased expression of AFP protein (PMID 6187438)
- [Diethylnitrosamine co-treated with the compound] results in increased expression of AKR1B10 mRNA (PMID 14656948)
- [the compound co-treated with Diethylnitrosamine] results in increased expression of AKR1C12 mRNA (PMID 16158176)
- [Diethylnitrosamine co-treated with the compound] results in increased expression of AKR1C12 mRNA (PMID 14656948)
- [the compound co-treated with Choline deficiency] results in increased expression of ALB protein (PMID 6187438)
- [the compound co-treated with Diethylnitrosamine] results in increased activity of ALPL protein (PMID 15548946)
- Allyl Compounds inhibits the reaction [[Diethylnitrosamine co-treated with the compound] results in decreased activity of ALPL protein] (PMID 15554553)
- [Diethylnitrosamine co-treated with the compound] results in decreased activity of ALPL protein (PMID 15554553)
- Sulfides inhibits the reaction [[Diethylnitrosamine co-treated with the compound] results in decreased activity of ALPL protein] (PMID 15554553)
- Tocotrienols affects the reaction [[the compound co-treated with Diethylnitrosamine] results in increased activity of ALPL protein] (PMID 15548946)
- [Carbon Tetrachloride co-treated with the compound] results in increased expression of ANXA3 mRNA (PMID 18071240)
- [the compound co-treated with Diethylnitrosamine] results in increased expression of AOX1 mRNA (PMID 16158176)
- [Diethylnitrosamine co-treated with the compound] results in increased expression of AOX1 mRNA (PMID 14656948)
- [Diethylnitrosamine co-treated with the compound] affects the expression of BAX protein (PMID 11915028)
- IFNA2 protein affects the reaction [[Diethylnitrosamine co-treated with the compound] affects the expression of BAX protein] (PMID 11915028)
- [Diethylnitrosamine co-treated with the compound] affects the expression of BCL2 protein (PMID 11915028)
- IFNA2 protein affects the reaction [[Diethylnitrosamine co-treated with the compound] affects the expression of BCL2 protein] (PMID 11915028)
- [Diethylnitrosamine co-treated with the compound] affects the expression of BCL2L1 protein (PMID 11915028)
- IFNA2 protein affects the reaction [[Diethylnitrosamine co-treated with the compound] affects the expression of BCL2L1 protein] (PMID 11915028)
- [the compound co-treated with Diethylnitrosamine] results in increased expression of CAR2 mRNA (PMID 16158176)
- [Diethylnitrosamine co-treated with the compound] results in increased expression of CAR2 mRNA (PMID 14656948)
- the compound inhibits the reaction [[lipopolysaccharide, Escherichia coli O111 B4 co-treated with Galactosamine] results in increased cleavage of CASP3 protein] (PMID 12907702)
- Diosmin inhibits the reaction [the compound results in increased activity of CASP3 protein] (PMID 23665045)
- geraniol inhibits the reaction [the compound results in increased expression of CASP3 protein] (PMID 26364502)
- Diosmin inhibits the reaction [the compound results in increased activity of CASP7 protein] (PMID 23665045)
- Diosmin inhibits the reaction [the compound results in increased activity of CASP9 protein] (PMID 23665045)
- geraniol inhibits the reaction [the compound results in increased expression of CASP9 protein] (PMID 26364502)
- [Diethylnitrosamine co-treated with the compound] results in decreased activity of CAT protein (PMID 17761372)
- Diosmin inhibits the reaction [the compound results in decreased expression of CAT protein] (PMID 23665045)
- geraniol inhibits the reaction [the compound results in decreased activity of CAT protein] (PMID 26364502)
- [Diethylnitrosamine co-treated with the compound] results in increased expression of CAVIN3 mRNA (PMID 14656948)
- Iloprost inhibits the reaction [the compound results in increased expression of CCN2 mRNA] (PMID 15940639)
- [Diethylnitrosamine co-treated with the compound] results in increased expression of CCND1 mRNA (PMID 14633663)
- IFNA1 protein inhibits the reaction [[Diethylnitrosamine co-treated with the compound] results in increased expression of CCND1 mRNA] (PMID 14633663)
- the compound inhibits the reaction [CDK2 protein binds to CCNE1 protein] (PMID 10708481)
- [Diethylnitrosamine co-treated with the compound] results in increased expression of CCNE1 mRNA (PMID 14633663)
- IFNA1 protein inhibits the reaction [[Diethylnitrosamine co-treated with the compound] results in increased expression of CCNE1 mRNA] (PMID 14633663)
- [the compound co-treated with Diethylnitrosamine] results in increased expression of CDC37 mRNA (PMID 16317707)
- [the compound co-treated with Diethylnitrosamine] results in increased expression of CDC37 protein (PMID 16317707)
- the compound results in decreased localization of and results in decreased phosphorylation of and results in decreased activity of CDK2 protein (PMID 10708481)
- the compound inhibits the reaction [Diethylnitrosamine results in decreased expression of CDKN1A protein] (PMID 17582756)
- [Diethylnitrosamine co-treated with the compound] affects the expression of and affects the localization of CDKN1A protein (PMID 11003613)
- [Diethylnitrosamine co-treated with the compound] results in decreased expression of CDKN1A mRNA (PMID 14633663)
- IFNA1 protein inhibits the reaction [[Diethylnitrosamine co-treated with the compound] results in decreased expression of CDKN1A mRNA] (PMID 14633663)
- Pioglitazone inhibits the reaction [the compound inhibits the reaction [Diethylnitrosamine results in decreased expression of CDKN1A protein]] (PMID 17582756)
- the compound promotes the reaction [Diethylnitrosamine results in decreased expression of CDKN1B protein] (PMID 17582756)
- Pioglitazone inhibits the reaction [the compound promotes the reaction [Diethylnitrosamine results in decreased expression of CDKN1B protein]] (PMID 17582756)
- [the compound co-treated with Diethylnitrosamine] results in increased expression of CDKN2A mRNA (PMID 16317707)
- [the compound co-treated with Diethylnitrosamine] results in increased expression of CDKN2A protein (PMID 16317707)
- the compound inhibits the reaction [CEBPB protein binds to HAMP promoter] (PMID 21785164)
- [the compound co-treated with Diethylnitrosamine] results in increased expression of CLU mRNA (PMID 16158176)
- [Diethylnitrosamine co-treated with the compound] results in increased expression of CLU mRNA (PMID 14656948)
- [the compound co-treated with Diethylnitrosamine] results in increased expression of COQ6 mRNA (PMID 16158176)
- [the compound co-treated with Carbon Tetrachloride] affects the expression of CPS1 protein (PMID 11813887)
- [the compound co-treated with Diethylnitrosamine] results in increased expression of CRYL1 mRNA (PMID 16158176)
- [Diethylnitrosamine co-treated with the compound] results in increased expression of CRYL1 mRNA (PMID 14656948)
- [the compound co-treated with Carbon Tetrachloride] results in increased expression of CXCL12 protein (PMID 12626097)
- [the compound co-treated with Carbon Tetrachloride] results in increased expression of CXCR4 protein (PMID 12626097)
- [the compound co-treated with Diethylnitrosamine] results in decreased expression of CYP2E1 mRNA (PMID 16158176)
- [Diethylnitrosamine co-treated with the compound] results in decreased expression of CYP2E1 mRNA (PMID 14656948)
- [Diethylnitrosamine co-treated with the compound] results in increased expression of CYP2E1 protein (PMID 17393424)
- Diosmin inhibits the reaction [the compound results in increased expression of CYP2E1 protein] (PMID 23665045)
- [the compound co-treated with Diethylnitrosamine] results in decreased expression of CYP3A23-3A1 mRNA (PMID 16158176)
- [Diethylnitrosamine co-treated with the compound] results in decreased expression of CYP3A23-3A1 mRNA (PMID 14656948)
- NR1I2 protein affects the reaction [the compound results in increased expression of CYP3A23-3A1 mRNA] (PMID 12504080)
- Trabectedin inhibits the reaction [the compound results in increased expression of CYP3A23-3A1 mRNA] (PMID 12504080)
- [the compound co-treated with Diethylnitrosamine] results in decreased expression of CYP7A1 mRNA (PMID 16158176)
- [Diethylnitrosamine co-treated with the compound] results in decreased expression of CYP7A1 mRNA (PMID 14656948)
- [the compound co-treated with Diethylnitrosamine] results in increased expression of DAP mRNA (PMID 16158176)
- [Diethylnitrosamine co-treated with the compound] results in increased expression of DAP mRNA (PMID 14656948)
- the compound affects the reaction [EGF protein results in increased phosphorylation of EGFR protein] (PMID 10900465)
- [the compound co-treated with Diethylnitrosamine] results in increased expression of ENO1 mRNA (PMID 16158176)
- [Diethylnitrosamine co-treated with the compound] results in increased expression of ENO1 mRNA (PMID 14656948)
- [the compound co-treated with Diethylnitrosamine] results in increased expression of FOS protein (PMID 17696247)
- Drugs, Chinese Herbal inhibits the reaction [[the compound co-treated with Diethylnitrosamine] results in increased expression of FOS protein] (PMID 17696247)
- Allyl Compounds inhibits the reaction [[Diethylnitrosamine co-treated with the compound] results in decreased activity of G6PC1 protein] (PMID 15554553)
- [Diethylnitrosamine co-treated with the compound] results in decreased activity of G6PC1 protein (PMID 15554553)
- Sulfides inhibits the reaction [[Diethylnitrosamine co-treated with the compound] results in decreased activity of G6PC1 protein] (PMID 15554553)
- [the compound co-treated with Diethylnitrosamine] results in increased expression of GCGR mRNA (PMID 16158176)
- [Diethylnitrosamine co-treated with the compound] results in increased expression of GCGR mRNA (PMID 14656948)
- [the compound co-treated with Diethylnitrosamine] results in increased expression of GCLC mRNA (PMID 16158176)
- [Diethylnitrosamine co-treated with the compound] results in increased expression of GCLC mRNA (PMID 14656948)
- [the compound co-treated with Diethylnitrosamine] results in increased expression of GCLM mRNA (PMID 16158176)
- Allyl Compounds inhibits the reaction [[Diethylnitrosamine co-treated with the compound] results in increased activity of GGT1 protein] (PMID 15554553)
- [Diethylnitrosamine co-treated with the compound] results in increased activity of GGT1 protein (PMID 15554553)
- Sulfides inhibits the reaction [[Diethylnitrosamine co-treated with the compound] results in increased activity of GGT1 protein] (PMID 15554553)
- [the compound co-treated with Diethylnitrosamine] results in increased expression of GPX2 mRNA (PMID 16158176)
- [Diethylnitrosamine co-treated with the compound] results in increased expression of GPX2 mRNA (PMID 14656948)
- [the compound co-treated with Diethylnitrosamine] results in increased expression of GSR mRNA (PMID 16158176)
- Diosmin inhibits the reaction [the compound results in decreased expression of GSR protein] (PMID 23665045)
- geraniol inhibits the reaction [the compound results in decreased activity of GSR protein] (PMID 26364502)
- [the compound co-treated with Diethylnitrosamine] results in increased expression of GSTA2 mRNA (PMID 16158176)
- [Diethylnitrosamine co-treated with the compound] results in increased expression of GSTA2 mRNA (PMID 14656948)
- [the compound co-treated with Diethylnitrosamine] results in increased expression of GSTP1 protein (PMID 18271918)
- Allyl Compounds inhibits the reaction [[Diethylnitrosamine co-treated with the compound] results in increased activity of GSTP1 protein] (PMID 15554553)
- [Diethylnitrosamine co-treated with the compound] results in increased activity of GSTP1 protein (PMID 15554553)
- [Diethylnitrosamine co-treated with the compound] results in increased expression of GSTP1 mRNA (PMID 12497209, 12781041)
- [Diethylnitrosamine co-treated with the compound] results in increased expression of GSTP1 protein (PMID 12497209, 12781041, 17393424)
- herbal compound 861 inhibits the reaction [[Diethylnitrosamine co-treated with the compound] results in increased expression of GSTP1 mRNA] (PMID 12907702)
- herbal compound 861 inhibits the reaction [[Diethylnitrosamine co-treated with the compound] results in increased expression of GSTP1 protein] (PMID 12907702)
- Plant Extracts inhibits the reaction [[Diethylnitrosamine co-treated with the compound] results in increased expression of GSTP1 mRNA] (PMID 12497209)
- Plant Extracts inhibits the reaction [[Diethylnitrosamine co-treated with the compound] results in increased expression of GSTP1 protein] (PMID 12497209)
- Sulfides inhibits the reaction [[Diethylnitrosamine co-treated with the compound] results in increased activity of GSTP1 protein] (PMID 15554553)
- [the compound co-treated with Diethylnitrosamine] results in increased expression of HADHA mRNA (PMID 16158176)
- beta-ionone promotes the reaction [[Diethylnitrosamine co-treated with the compound] results in increased expression of HMGCR mRNA] (PMID 20435455)
- [Diethylnitrosamine co-treated with the compound] results in increased expression of HMGCR mRNA (PMID 20435455)
- IFNA2 protein affects the reaction [[Diethylnitrosamine co-treated with the compound] affects the expression of TP53 protein] (PMID 11915028)
- IFNA2 protein promotes the reaction [[the compound co-treated with Diethylnitrosamine] results in increased expression of TGFB1 protein] (PMID 15368444)
- IFNA2 protein promotes the reaction [[the compound co-treated with Diethylnitrosamine] results in increased phosphorylation of SMAD2 protein] (PMID 15368444)
- IFNA2 protein promotes the reaction [[the compound co-treated with Diethylnitrosamine] results in increased phosphorylation of SMAD3 protein] (PMID 15368444)
- the compound inhibits the reaction [[Diethylnitrosamine co-treated with Methylnitrosourea co-treated with Butylhydroxybutylnitrosamine co-treated with diisopropanolnitrosamine co-treated with 1,2-Dimethylhydrazine] results in decreased expression of IFNG protein] (PMID 14736494)
- [the compound co-treated with Diethylnitrosamine] results in increased expression of JUN protein (PMID 17696247)
- Drugs, Chinese Herbal inhibits the reaction [[the compound co-treated with Diethylnitrosamine] results in increased expression of JUN protein] (PMID 17696247)
- [Carbon Tetrachloride co-treated with the compound] results in increased expression of KRT19 protein (PMID 17661067)
- [the compound co-treated with Diethylnitrosamine] results in increased expression of KRT8 mRNA (PMID 16158176)
- [Diethylnitrosamine co-treated with the compound] results in increased expression of KRT8 mRNA (PMID 14656948)
- the compound affects the phosphorylation of and affects the activity of MAPK8 protein (PMID 17546627)
- [Diethylnitrosamine co-treated with the compound] affects the expression of and affects the localization of MDM2 protein (PMID 11003613)

Compound: 2-Acetylaminofluorene (MeSH D015073)
